Regan2020 - Adhesion_CIP_Migration_CellCycle_Apoptosis_v2 (SBML model, repository sybila/biodivine-boolean-models) (part 1 of 2)


Species
- CellDensity_High: levels 0-1
- CellDensity_Low: levels 0-1
- Stiff_ECM: levels 0-1
- ECM: levels 0-1
- GF_High: levels 0-1
- GF: levels 0-1
- RTK: levels 0-1
- Shc: levels 0-1
- Grb2: levels 0-1
- SOS: levels 0-1
- Ras: levels 0-1
- RAF: levels 0-1
- MEK: levels 0-1
- ERK: levels 0-1
- mTORC2: levels 0-1
- PI3K: levels 0-1
- PIP3: levels 0-1
- PDK1: levels 0-1
- AKT_B: levels 0-1
- p110_H: levels 0-1
- PI3K_H: levels 0-1
- AKT_H: levels 0-1
- FoxO3: levels 0-1
- PLCgamma: levels 0-1
- IP3: levels 0-1
- Ca2p: levels 0-1
- Nedd4L: levels 0-1
- FoxO1: levels 0-1
- p21_mRNA: levels 0-1
- TSC2: levels 0-1
- PRAS40: levels 0-1
- DAG: levels 0-1
- Rheb: levels 0-1
- mTORC1: levels 0-1
- S6K: levels 0-1
- eIF4E: levels 0-1
- GSK3: levels 0-1
- Integrin: levels 0-1
- FAK: levels 0-1
- Src: levels 0-1
- Nectin3: levels 0-1
- Necl5: levels 0-1
- SPRY2: levels 0-1
- J_Ecadherin: levels 0-1
- J_bcatenin: levels 0-1
- J_acatenin: levels 0-1
- FocalAdhesions: levels 0-1
- Stress_Fibers: levels 0-1
- YAP: levels 0-1
- TRIO: levels 0-1
- WT1: levels 0-1
- TAZ: levels 0-1
- Ecadherin_mRNA_H: levels 0-1
- ApicalBasal_Pol: levels 0-1
- Mst1_2: levels 0-1
- Lats1_2: levels 0-1
- AMOT: levels 0-1
- Merlin: levels 0-1
- IQGAP1_LeadingE: levels 0-1
- Horizontal_Pol: levels 0-1
- Rac1: levels 0-1
- PAK1: levels 0-1
- Fast_Migration: levels 0-1
- miR_29c: levels 0-1
- PTEN_c: levels 0-1
- p21: levels 0-1
- pRB: levels 0-1
- p27Kip1: levels 0-1
- Myc: levels 0-1
- CyclinD1: levels 0-1
- E2F1: levels 0-1
- CyclinE: levels 0-1
- ORC: levels 0-1
- Cdc6: levels 0-1
- Cdt1: levels 0-1
- Pre_RC: levels 0-1
- geminin: levels 0-1
- CyclinA_mRNA: levels 0-1
- Emi1: levels 0-1
- FoxM1: levels 0-1
- Cdc25A: levels 0-1
- CyclinA: levels 0-1
- Wee1: levels 0-1
- UbcH10: levels 0-1
- CyclinB: levels 0-1
- Cdc25B: levels 0-1
- Plk1: levels 0-1
- Cdc25C: levels 0-1
- Cdk1: levels 0-1
- pAPC: levels 0-1
- Cdc20: levels 0-1
- Cdh1: levels 0-1
- Replication: levels 0-1
- ATR: levels 0-1
- CHK1: levels 0-1
- f4N_DNA: levels 0-1
- U_Kinetochores: levels 0-1
- Mad2: levels 0-1
- A_Kinetochores: levels 0-1
- Plk1_H: levels 0-1
- Ect2: levels 0-1
- Cytokinesis: levels 0-1
- Trail: levels 0-1
- DR4_5: levels 0-1
- Casp8: levels 0-1
- Casp2: levels 0-1
- MCL_1: levels 0-1
- BCLXL: levels 0-1
- BCL2: levels 0-1
- BAD: levels 0-1
- BIK: levels 0-1
- BIM: levels 0-1
- BID: levels 0-1
- BAK: levels 0-1
- BAX: levels 0-1
- Cyto_C: levels 0-1
- SMAC: levels 0-1
- IAPs: levels 0-1
- Casp9: levels 0-1
- Casp3: levels 0-1
- CAD: levels 0-1

Logical rules
- CellDensity_Low: level 1 if CellDensity_High = 0 and CellDensity_Low = 1 or CellDensity_High = 1; otherwise 0
   inputs: CellDensity_High (activates), CellDensity_Low (activates)
- ECM: level 1 if Stiff_ECM = 0 and ECM = 1 or Stiff_ECM = 1; otherwise 0
   inputs: Stiff_ECM (activates), ECM (activates)
- GF: level 1 if GF_High = 0 and GF = 1 or GF_High = 1; otherwise 0
   inputs: GF_High (activates), GF (activates)
- RTK: level 1 if GF_High = 0 and GF = 1 and CAD = 0 or GF_High = 1 and CAD = 0; otherwise 0
   inputs: GF_High (activates), GF (activates), CAD (inhibits)
- Shc: level 1 if GF_High = 1 and RTK = 1 and FAK = 0 and Src = 1 or GF_High = 1 and RTK = 1 and FAK = 1; otherwise 0
   inputs: GF_High (activates), RTK (activates), FAK (activates), Src (activates)
- Grb2: level 1 if RTK = 1 and Shc = 1; otherwise 0
   inputs: RTK (activates), Shc (activates)
- SOS: level 1 if Grb2 = 1; otherwise 0
   inputs: Grb2 (activates)
- Ras: level 1 if Grb2 = 1 and SOS = 1 and Src = 1 and Merlin = 0 or Grb2 = 1 and SOS = 1 and Src = 1 and Merlin = 1 and IQGAP1_LeadingE = 1; otherwise 0
   inputs: Grb2 (activates), SOS (activates), Src (activates), Merlin (inhibits), IQGAP1_LeadingE (activates)
- RAF: level 1 if Ras = 1 and SPRY2 = 0 and Casp3 = 0; otherwise 0
   inputs: Ras (activates), SPRY2 (inhibits), Casp3 (inhibits)
- MEK: level 1 if RAF = 1; otherwise 0
   inputs: RAF (activates)
- ERK: level 1 if MEK = 1 and BIK = 0; otherwise 0
   inputs: MEK (activates), BIK (inhibits)
- mTORC2: level 1 if PIP3 = 0 and S6K = 0 or PIP3 = 1; otherwise 0
   inputs: PIP3 (activates), S6K (inhibits)
- PI3K: level 1 if RTK = 0 and Ras = 1 and FAK = 0 and Src = 1 or RTK = 0 and Ras = 1 and FAK = 1 or RTK = 1 and FAK = 0 and Src = 1 or RTK = 1 and FAK = 1; otherwise 0
   inputs: RTK (activates), Ras (activates), FAK (activates), Src (activates)
- PIP3: level 1 if PI3K = 0 and PI3K_H = 1 or PI3K = 1; otherwise 0
   inputs: PI3K (activates), PI3K_H (activates)
- PDK1: level 1 if PI3K = 1 and PIP3 = 1; otherwise 0
   inputs: PI3K (activates), PIP3 (activates)
- AKT_B: level 1 if mTORC2 = 0 and PIP3 = 1 and PDK1 = 1 and Casp3 = 0 or mTORC2 = 1 and PIP3 = 1 and Casp3 = 0; otherwise 0
   inputs: mTORC2 (activates), PIP3 (activates), PDK1 (activates), Casp3 (inhibits)
- p110_H: level 1 if p110_H = 0 and FoxO3 = 1 and Nedd4L = 0 and YAP = 1 or p110_H = 1 and FoxO3 = 0 and Nedd4L = 0 and YAP = 1 or p110_H = 1 and FoxO3 = 1 and YAP = 1; otherwise 0
   inputs: p110_H (activates), FoxO3 (activates), Nedd4L (inhibits), YAP (activates)
- PI3K_H: level 1 if RTK = 1 and Ras = 1 and PI3K = 1 and p110_H = 1 and PTEN_c = 0; otherwise 0
   inputs: RTK (activates), Ras (activates), PI3K (activates), p110_H (activates), PTEN_c (inhibits)
- AKT_H: level 1 if Ras = 0 and mTORC2 = 1 and PIP3 = 1 and PDK1 = 1 and AKT_B = 1 and p110_H = 1 and PI3K_H = 1 and PAK1 = 1 or Ras = 1 and mTORC2 = 1 and PIP3 = 1 and PDK1 = 1 and AKT_B = 1 and p110_H = 1 and PI3K_H = 1; otherwise 0
   inputs: Ras (activates), mTORC2 (activates), PIP3 (activates), PDK1 (activates), AKT_B (activates), p110_H (activates), PI3K_H (activates), PAK1 (activates)
- FoxO3: level 1 if ERK = 0 and AKT_B = 0 and AKT_H = 0 or ERK = 0 and AKT_B = 0 and AKT_H = 1 and Plk1 = 0 and Plk1_H = 0 or ERK = 0 and AKT_B = 1 and AKT_H = 0 or ERK = 1 and AKT_H = 0 and Plk1 = 0 or ERK = 1 and AKT_H = 0 and Plk1 = 1 and Plk1_H = 0; otherwise 0
   inputs: ERK (inhibits), AKT_B (inhibits), AKT_H (inhibits), Plk1 (inhibits), Plk1_H (inhibits)
- PLCgamma: level 1 if RTK = 1 and Grb2 = 1 and PIP3 = 1 and p110_H = 1 and PI3K_H = 1; otherwise 0
   inputs: RTK (activates), Grb2 (activates), PIP3 (activates), p110_H (activates), PI3K_H (activates)
- IP3: level 1 if PLCgamma = 1; otherwise 0
   inputs: PLCgamma (activates)
- Ca2p: level 1 if IP3 = 1; otherwise 0
   inputs: IP3 (activates)
- Nedd4L: level 1 if IP3 = 1 and Ca2p = 1; otherwise 0
   inputs: IP3 (activates), Ca2p (activates)
- FoxO1: level 1 if AKT_H = 0 and Plk1 = 0; otherwise 0
   inputs: AKT_H (inhibits), Plk1 (inhibits)
- p21_mRNA: level 1 if FoxO3 = 0 and FoxO1 = 1 and Myc = 0 or FoxO3 = 1 and FoxO1 = 0 and Myc = 0 or FoxO3 = 1 and FoxO1 = 1; otherwise 0
   inputs: FoxO3 (activates), FoxO1 (activates), Myc (inhibits)
- TSC2: level 1 if ERK = 0 and AKT_B = 0 or ERK = 0 and AKT_B = 1 and AKT_H = 0 or ERK = 1 and AKT_H = 0; otherwise 0
   inputs: ERK (inhibits), AKT_B (inhibits), AKT_H (inhibits)
- PRAS40: level 1 if AKT_B = 0 and AKT_H = 0 or AKT_B = 1 and AKT_H = 0 and mTORC1 = 0; otherwise 0
   inputs: AKT_B (inhibits), AKT_H (inhibits), mTORC1 (inhibits)
- DAG: level 1 if PLCgamma = 1; otherwise 0
   inputs: PLCgamma (activates)
- Rheb: level 1 if TSC2 = 0 and DAG = 1; otherwise 0
   inputs: TSC2 (inhibits), DAG (activates)
- mTORC1: level 1 if PRAS40 = 0 and Rheb = 0 and GSK3 = 0 and E2F1 = 1 and Casp3 = 0 or PRAS40 = 0 and Rheb = 0 and GSK3 = 1 and E2F1 = 0 and CyclinB = 1 and Cdk1 = 1 and Casp3 = 0 or PRAS40 = 0 and Rheb = 0 and GSK3 = 1 and E2F1 = 1 and Casp3 = 0 or PRAS40 = 0 and Rheb = 1 and GSK3 = 0 and Merlin = 0 and Casp3 = 0 or PRAS40 = 0 and Rheb = 1 and GSK3 = 0 and Merlin = 1 and E2F1 = 1 and Casp3 = 0 or PRAS40 = 0 and Rheb = 1 and GSK3 = 1 and Merlin = 0 and Casp3 = 0 or PRAS40 = 0 and Rheb = 1 and GSK3 = 1 and Merlin = 1 and E2F1 = 0 and CyclinB = 1 and Cdk1 = 1 and Casp3 = 0 or PRAS40 = 0 and Rheb = 1 and GSK3 = 1 and Merlin = 1 and E2F1 = 1 and Casp3 = 0 or PRAS40 = 1 and GSK3 = 0 and E2F1 = 1 and Casp3 = 0 or PRAS40 = 1 and GSK3 = 1 and E2F1 = 0 and CyclinB = 1 and Cdk1 = 1 and Casp3 = 0 or PRAS40 = 1 and GSK3 = 1 and E2F1 = 1 and Casp3 = 0; otherwise 0
   inputs: PRAS40 (inhibits), Rheb (activates), GSK3 (activates), Merlin (inhibits), E2F1 (activates), CyclinB (activates), Cdk1 (activates), Casp3 (inhibits)
- S6K: level 1 if mTORC1 = 1 and Casp3 = 0; otherwise 0
   inputs: mTORC1 (activates), Casp3 (inhibits)
- eIF4E: level 1 if mTORC1 = 1 and Casp3 = 0; otherwise 0
   inputs: mTORC1 (activates), Casp3 (inhibits)
- GSK3: level 1 if ERK = 0 and AKT_H = 0 or ERK = 1 and AKT_H = 0 and S6K = 0; otherwise 0
   inputs: ERK (inhibits), AKT_H (inhibits), S6K (inhibits)
- Integrin: level 1 if ECM = 1; otherwise 0
   inputs: ECM (activates)
- FAK: level 1 if Integrin = 1 and CyclinB = 0 and Casp3 = 0 or Integrin = 1 and CyclinB = 1 and Cdk1 = 0 and Casp3 = 0; otherwise 0
   inputs: Integrin (activates), CyclinB (inhibits), Cdk1 (inhibits), Casp3 (inhibits)
- Src: level 1 if RTK = 0 and Integrin = 0 and CyclinB = 1 and Cdk1 = 1 or RTK = 0 and Integrin = 1 and FAK = 0 and CyclinB = 1 and Cdk1 = 1 or RTK = 0 and Integrin = 1 and FAK = 1 or RTK = 1 and Integrin = 0 and CyclinB = 1 and Cdk1 = 1 or RTK = 1 and Integrin = 1; otherwise 0
   inputs: RTK (activates), Integrin (activates), FAK (activates), CyclinB (activates), Cdk1 (activates)
- Nectin3: level 1 if CellDensity_High = 0 and CellDensity_Low = 1 or CellDensity_High = 1; otherwise 0
   inputs: CellDensity_High (activates), CellDensity_Low (activates)
- Necl5: level 1 if CellDensity_High = 0 or CellDensity_High = 1 and Nectin3 = 0 or CellDensity_High = 1 and Nectin3 = 1 and FocalAdhesions = 1; otherwise 0
   inputs: CellDensity_High (inhibits), Nectin3 (inhibits), FocalAdhesions (activates)
- SPRY2: level 1 if Necl5 = 0; otherwise 0
   inputs: Necl5 (inhibits)
- J_Ecadherin: level 1 if Nectin3 = 1 and Casp3 = 0; otherwise 0
   inputs: Nectin3 (activates), Casp3 (inhibits)
- J_bcatenin: level 1 if J_Ecadherin = 1 and Casp3 = 0; otherwise 0
   inputs: J_Ecadherin (activates), Casp3 (inhibits)
- J_acatenin: level 1 if J_bcatenin = 1; otherwise 0
   inputs: J_bcatenin (activates)
- FocalAdhesions: level 1 if Stiff_ECM = 0 and ECM = 1 and Integrin = 1 and FAK = 1 and YAP = 1 and IQGAP1_LeadingE = 1 and Rac1 = 1 or Stiff_ECM = 1 and ECM = 1 and Integrin = 1 and FAK = 1; otherwise 0
   inputs: Stiff_ECM (activates), ECM (activates), Integrin (activates), FAK (activates), YAP (activates), IQGAP1_LeadingE (activates), Rac1 (activates)
- Stress_Fibers: level 1 if CellDensity_High = 0 and Stiff_ECM = 1 and FocalAdhesions = 1; otherwise 0
   inputs: CellDensity_High (inhibits), Stiff_ECM (activates), FocalAdhesions (activates)
- YAP: level 1 if J_acatenin = 0 and FocalAdhesions = 1 and Stress_Fibers = 1 or J_acatenin = 1 and FocalAdhesions = 1 and Stress_Fibers = 1 and ApicalBasal_Pol = 0 or J_acatenin = 1 and FocalAdhesions = 1 and Stress_Fibers = 1 and ApicalBasal_Pol = 1 and Lats1_2 = 0 or J_acatenin = 1 and FocalAdhesions = 1 and Stress_Fibers = 1 and ApicalBasal_Pol = 1 and Lats1_2 = 1 and AMOT = 0 or J_acatenin = 1 and FocalAdhesions = 1 and Stress_Fibers = 1 and ApicalBasal_Pol = 1 and Lats1_2 = 1 and AMOT = 1 and Merlin = 0; otherwise 0
   inputs: J_acatenin (inhibits), FocalAdhesions (activates), Stress_Fibers (activates), ApicalBasal_Pol (inhibits), Lats1_2 (inhibits), AMOT (inhibits), Merlin (inhibits)
- TRIO: level 1 if YAP = 1; otherwise 0
   inputs: YAP (activates)
- WT1: level 1 if YAP = 1; otherwise 0
   inputs: YAP (activates)
- TAZ: level 1 if J_acatenin = 0 and Stress_Fibers = 1 or J_acatenin = 1 and Stress_Fibers = 1 and ApicalBasal_Pol = 0 or J_acatenin = 1 and Stress_Fibers = 1 and ApicalBasal_Pol = 1 and Lats1_2 = 0 or J_acatenin = 1 and Stress_Fibers = 1 and ApicalBasal_Pol = 1 and Lats1_2 = 1 and AMOT = 0 or J_acatenin = 1 and Stress_Fibers = 1 and ApicalBasal_Pol = 1 and Lats1_2 = 1 and AMOT = 1 and Merlin = 0; otherwise 0
   inputs: J_acatenin (inhibits), Stress_Fibers (activates), ApicalBasal_Pol (inhibits), Lats1_2 (inhibits), AMOT (inhibits), Merlin (inhibits)
- Ecadherin_mRNA_H: level 1 if YAP = 0 or YAP = 1 and WT1 = 0; otherwise 0
   inputs: YAP (inhibits), WT1 (inhibits)
- ApicalBasal_Pol: level 1 if CellDensity_High = 1 and Nectin3 = 1 and J_Ecadherin = 1 and J_bcatenin = 1 and J_acatenin = 1 and Ecadherin_mRNA_H = 0 and Horizontal_Pol = 0 or CellDensity_High = 1 and Nectin3 = 1 and J_Ecadherin = 1 and J_bcatenin = 1 and J_acatenin = 1 and Ecadherin_mRNA_H = 1; otherwise 0
   inputs: CellDensity_High (activates), Nectin3 (activates), J_Ecadherin (activates), J_bcatenin (activates), J_acatenin (activates), Ecadherin_mRNA_H (activates), Horizontal_Pol (inhibits)
- Mst1_2: level 1 if ApicalBasal_Pol = 1; otherwise 0
   inputs: ApicalBasal_Pol (activates)
- Lats1_2: level 1 if Mst1_2 = 1 and Merlin = 1; otherwise 0
   inputs: Mst1_2 (activates), Merlin (activates)
- AMOT: level 1 if Lats1_2 = 1 and Merlin = 1; otherwise 0
   inputs: Lats1_2 (activates), Merlin (activates)
- Merlin: level 1 if AKT_H = 0 and J_bcatenin = 1 and J_acatenin = 1 and PAK1 = 0; otherwise 0
   inputs: AKT_H (inhibits), J_bcatenin (activates), J_acatenin (activates), PAK1 (inhibits)
- IQGAP1_LeadingE: level 1 if CellDensity_High = 0 and Grb2 = 0 and FocalAdhesions = 1 and Horizontal_Pol = 0 and Rac1 = 1 or CellDensity_High = 0 and Grb2 = 0 and FocalAdhesions = 1 and Horizontal_Pol = 1 or CellDensity_High = 0 and Grb2 = 1 and FocalAdhesions = 1; otherwise 0
   inputs: CellDensity_High (inhibits), Grb2 (activates), FocalAdhesions (activates), Horizontal_Pol (activates), Rac1 (activates)
- Horizontal_Pol: level 1 if ECM = 1 and FAK = 1 and FocalAdhesions = 1 and TAZ = 1 and ApicalBasal_Pol = 0 and IQGAP1_LeadingE = 1; otherwise 0
   inputs: ECM (activates), FAK (activates), FocalAdhesions (activates), TAZ (activates), ApicalBasal_Pol (inhibits), IQGAP1_LeadingE (activates)
- Rac1: level 1 if Stiff_ECM = 1 and Necl5 = 1 and FocalAdhesions = 1 and TRIO = 1 and Horizontal_Pol = 1 and Casp3 = 0; otherwise 0
   inputs: Stiff_ECM (activates), Necl5 (activates), FocalAdhesions (activates), TRIO (activates), Horizontal_Pol (activates), Casp3 (inhibits)
- PAK1: level 1 if Rac1 = 1; otherwise 0
   inputs: Rac1 (activates)
- Fast_Migration: level 1 if FocalAdhesions = 1 and Stress_Fibers = 1 and Horizontal_Pol = 1 and PAK1 = 1; otherwise 0
   inputs: FocalAdhesions (activates), Stress_Fibers (activates), Horizontal_Pol (activates), PAK1 (activates)
- miR_29c: level 1 if YAP = 1; otherwise 0
   inputs: YAP (activates)
- PTEN_c: level 1 if ERK = 0 and S6K = 0 and GSK3 = 0 and miR_29c = 0 or ERK = 0 and S6K = 1 and miR_29c = 0 or ERK = 1 and S6K = 1 and GSK3 = 0 and miR_29c = 0; otherwise 0
   inputs: ERK (inhibits), S6K (activates), GSK3 (inhibits), miR_29c (inhibits)
- p21: level 1 if p21_mRNA = 1 and CyclinE = 0 and Casp3 = 0; otherwise 0
   inputs: p21_mRNA (activates), CyclinE (inhibits), Casp3 (inhibits)
- pRB: level 1 if p27Kip1 = 0 and CyclinD1 = 0 and CyclinE = 0 and CyclinA = 0 and Casp3 = 0 or p27Kip1 = 1 and CyclinD1 = 0 and CyclinA = 0 and Casp3 = 0; otherwise 0
   inputs: p27Kip1 (activates), CyclinD1 (inhibits), CyclinE (inhibits), CyclinA (inhibits), Casp3 (inhibits)
- p27Kip1: level 1 if FoxO3 = 0 and FoxO1 = 0 and Necl5 = 0 and CyclinD1 = 0 and CyclinA = 0 and CyclinB = 0 and Casp3 = 0 or FoxO3 = 0 and FoxO1 = 0 and Necl5 = 0 and CyclinD1 = 0 and CyclinA = 0 and CyclinB = 1 and Cdk1 = 0 and Casp3 = 0 or FoxO3 = 0 and FoxO1 = 0 and Necl5 = 1 and CyclinD1 = 0 and CyclinE = 0 and CyclinA = 0 and CyclinB = 0 and Casp3 = 0 or FoxO3 = 0 and FoxO1 = 0 and Necl5 = 1 and CyclinD1 = 0 and CyclinE = 0 and CyclinA = 0 and CyclinB = 1 and Cdk1 = 0 and Casp3 = 0 or FoxO3 = 0 and FoxO1 = 1 and Necl5 = 0 and CyclinD1 = 0 and CyclinE = 0 and CyclinB = 0 and Casp3 = 0 or FoxO3 = 0 and FoxO1 = 1 and Necl5 = 0 and CyclinD1 = 0 and CyclinE = 0 and CyclinB = 1 and Cdk1 = 0 and Casp3 = 0 or FoxO3 = 0 and FoxO1 = 1 and Necl5 = 0 and CyclinD1 = 0 and CyclinE = 1 and CyclinA = 0 and CyclinB = 0 and Casp3 = 0 or FoxO3 = 0 and FoxO1 = 1 and Necl5 = 0 and CyclinD1 = 0 and CyclinE = 1 and CyclinA = 0 and CyclinB = 1 and Cdk1 = 0 and Casp3 = 0 or FoxO3 = 0 and FoxO1 = 1 and Necl5 = 1 and CyclinD1 = 0 and CyclinA = 0 and CyclinB = 0 and Casp3 = 0 or FoxO3 = 0 and FoxO1 = 1 and Necl5 = 1 and CyclinD1 = 0 and CyclinA = 0 and CyclinB = 1 and Cdk1 = 0 and Casp3 = 0 or FoxO3 = 1 and FoxO1 = 0 and Necl5 = 0 and CyclinD1 = 0 and CyclinE = 0 and CyclinB = 0 and Casp3 = 0 or FoxO3 = 1 and FoxO1 = 0 and Necl5 = 0 and CyclinD1 = 0 and CyclinE = 0 and CyclinB = 1 and Cdk1 = 0 and Casp3 = 0 or FoxO3 = 1 and FoxO1 = 0 and Necl5 = 0 and CyclinD1 = 0 and CyclinE = 1 and CyclinA = 0 and CyclinB = 0 and Casp3 = 0 or FoxO3 = 1 and FoxO1 = 0 and Necl5 = 0 and CyclinD1 = 0 and CyclinE = 1 and CyclinA = 0 and CyclinB = 1 and Cdk1 = 0 and Casp3 = 0 or FoxO3 = 1 and FoxO1 = 0 and Necl5 = 1 and CyclinD1 = 0 and CyclinA = 0 and CyclinB = 0 and Casp3 = 0 or FoxO3 = 1 and FoxO1 = 0 and Necl5 = 1 and CyclinD1 = 0 and CyclinA = 0 and CyclinB = 1 and Cdk1 = 0 and Casp3 = 0 or FoxO3 = 1 and FoxO1 = 1 and Necl5 = 0 and CyclinD1 = 0 and CyclinB = 0 and Casp3 = 0 or FoxO3 = 1 and FoxO1 = 1 and Necl5 = 0 and CyclinD1 = 0 and CyclinB = 1 and Cdk1 = 0 and Casp3 = 0 or FoxO3 = 1 and FoxO1 = 1 and Necl5 = 1 and CyclinD1 = 0 and CyclinE = 0 and CyclinB = 0 and Casp3 = 0 or FoxO3 = 1 and FoxO1 = 1 and Necl5 = 1 and CyclinD1 = 0 and CyclinE = 0 and CyclinB = 1 and Cdk1 = 0 and Casp3 = 0 or FoxO3 = 1 and FoxO1 = 1 and Necl5 = 1 and CyclinD1 = 0 and CyclinE = 1 and CyclinA = 0 and CyclinB = 0 and Casp3 = 0 or FoxO3 = 1 and FoxO1 = 1 and Necl5 = 1 and CyclinD1 = 0 and CyclinE = 1 and CyclinA = 0 and CyclinB = 1 and Cdk1 = 0 and Casp3 = 0; otherwise 0
   inputs: FoxO3 (activates), FoxO1 (activates), Necl5 (inhibits), CyclinD1 (inhibits), CyclinE (inhibits), CyclinA (inhibits), CyclinB (inhibits), Cdk1 (inhibits), Casp3 (inhibits)
- Myc: level 1 if ERK = 0 and eIF4E = 0 and GSK3 = 0 and pRB = 0 and E2F1 = 1 or ERK = 0 and eIF4E = 1 and GSK3 = 0 and YAP = 0 and pRB = 0 and E2F1 = 1 or ERK = 0 and eIF4E = 1 and GSK3 = 0 and YAP = 1 or ERK = 0 and eIF4E = 1 and GSK3 = 1 and pRB = 0 and E2F1 = 1 or ERK = 1 and eIF4E = 0 and YAP = 0 and pRB = 0 and E2F1 = 1 or ERK = 1 and eIF4E = 0 and YAP = 1 or ERK = 1 and eIF4E = 1 and GSK3 = 0 or ERK = 1 and eIF4E = 1 and GSK3 = 1 and YAP = 0 and pRB = 0 and E2F1 = 1 or ERK = 1 and eIF4E = 1 and GSK3 = 1 and YAP = 1; otherwise 0
   inputs: ERK (activates), eIF4E (activates), GSK3 (inhibits), YAP (activates), pRB (inhibits), E2F1 (activates)
- CyclinD1: level 1 if GSK3 = 0 and YAP = 0 and p21 = 0 and Myc = 1 and E2F1 = 1 and CHK1 = 0 or GSK3 = 0 and YAP = 0 and p21 = 1 and pRB = 0 and Myc = 1 and E2F1 = 1 and CHK1 = 0 or GSK3 = 0 and YAP = 1 and p21 = 0 and Myc = 0 and E2F1 = 1 and CHK1 = 0 or GSK3 = 0 and YAP = 1 and p21 = 0 and Myc = 1 and CHK1 = 0 or GSK3 = 0 and YAP = 1 and p21 = 1 and pRB = 0 and Myc = 0 and CyclinD1 = 1 and E2F1 = 1 and CHK1 = 0 or GSK3 = 0 and YAP = 1 and p21 = 1 and pRB = 0 and Myc = 1 and E2F1 = 1 and CHK1 = 0 or GSK3 = 1 and YAP = 0 and p21 = 0 and Myc = 1 and E2F1 = 1 and CHK1 = 0 or GSK3 = 1 and YAP = 0 and p21 = 1 and pRB = 0 and Myc = 1 and CyclinD1 = 1 and E2F1 = 1 and CHK1 = 0 or GSK3 = 1 and YAP = 1 and p21 = 0 and Myc = 0 and CyclinD1 = 1 and E2F1 = 1 and CHK1 = 0 or GSK3 = 1 and YAP = 1 and p21 = 0 and Myc = 1 and CyclinD1 = 0 and E2F1 = 1 and CHK1 = 0 or GSK3 = 1 and YAP = 1 and p21 = 0 and Myc = 1 and CyclinD1 = 1 and CHK1 = 0 or GSK3 = 1 and YAP = 1 and p21 = 1 and pRB = 0 and Myc = 1 and CyclinD1 = 1 and E2F1 = 1 and CHK1 = 0; otherwise 0
   inputs: GSK3 (inhibits), YAP (activates), p21 (inhibits), pRB (inhibits), Myc (activates), CyclinD1 (activates), E2F1 (activates), CHK1 (inhibits)
- E2F1: level 1 if YAP = 0 and pRB = 0 and Myc = 1 and E2F1 = 1 and CyclinA = 0 and CAD = 0 or YAP = 1 and pRB = 0 and Myc = 0 and E2F1 = 1 and CyclinA = 0 and CAD = 0 or YAP = 1 and pRB = 0 and Myc = 1 and CyclinA = 0 and CAD = 0; otherwise 0
   inputs: YAP (activates), pRB (inhibits), Myc (activates), E2F1 (activates), CyclinA (inhibits), CAD (inhibits)
- CyclinE: level 1 if pRB = 0 and p27Kip1 = 0 and E2F1 = 1 and Cdc6 = 1 and Pre_RC = 1 and CHK1 = 0 and Casp3 = 0; otherwise 0
   inputs: pRB (inhibits), p27Kip1 (inhibits), E2F1 (activates), Cdc6 (activates), Pre_RC (activates), CHK1 (inhibits), Casp3 (inhibits)
- ORC: level 1 if E2F1 = 0 and Cdc6 = 1 and Cdt1 = 1 and Pre_RC = 1 or E2F1 = 1; otherwise 0
   inputs: E2F1 (activates), Cdc6 (activates), Cdt1 (activates), Pre_RC (activates)
- Cdc6: level 1 if E2F1 = 0 and ORC = 1 and Cdc6 = 1 and Cdt1 = 1 and Pre_RC = 1 and CyclinA = 0 and Casp3 = 0 or E2F1 = 0 and ORC = 1 and Cdc6 = 1 and Cdt1 = 1 and Pre_RC = 1 and CyclinA = 1 and f4N_DNA = 0 and Casp3 = 0 or E2F1 = 1 and ORC = 1 and Cdc6 = 0 and CyclinA = 0 and Plk1 = 0 and Casp3 = 0 or E2F1 = 1 and ORC = 1 and Cdc6 = 0 and CyclinA = 1 and Plk1 = 0 and f4N_DNA = 0 and Casp3 = 0 or E2F1 = 1 and ORC = 1 and Cdc6 = 1 and Cdt1 = 0 and CyclinA = 0 and Plk1 = 0 and Casp3 = 0 or E2F1 = 1 and ORC = 1 and Cdc6 = 1 and Cdt1 = 0 and CyclinA = 1 and Plk1 = 0 and f4N_DNA = 0 and Casp3 = 0 or E2F1 = 1 and ORC = 1 and Cdc6 = 1 and Cdt1 = 1 and Pre_RC = 0 and CyclinA = 0 and Plk1 = 0 and Casp3 = 0 or E2F1 = 1 and ORC = 1 and Cdc6 = 1 and Cdt1 = 1 and Pre_RC = 0 and CyclinA = 1 and Plk1 = 0 and f4N_DNA = 0 and Casp3 = 0 or E2F1 = 1 and ORC = 1 and Cdc6 = 1 and Cdt1 = 1 and Pre_RC = 1 and CyclinA = 0 and Casp3 = 0 or E2F1 = 1 and ORC = 1 and Cdc6 = 1 and Cdt1 = 1 and Pre_RC = 1 and CyclinA = 1 and f4N_DNA = 0 and Casp3 = 0; otherwise 0
   inputs: E2F1 (activates), ORC (activates), Cdc6 (activates), Cdt1 (activates), Pre_RC (activates), CyclinA (inhibits), Plk1 (inhibits), f4N_DNA (inhibits), Casp3 (inhibits)
- Cdt1: level 1 if pRB = 0 and Myc = 0 and E2F1 = 1 and CyclinE = 0 and ORC = 1 and Cdc6 = 1 and geminin = 0 or pRB = 0 and Myc = 0 and E2F1 = 1 and CyclinE = 1 and ORC = 1 and Cdc6 = 1 and geminin = 0 and Cdc25A = 0 or pRB = 0 and Myc = 0 and E2F1 = 1 and CyclinE = 1 and ORC = 1 and Cdc6 = 1 and geminin = 0 and Cdc25A = 1 and CyclinA = 0 or pRB = 0 and Myc = 1 and E2F1 = 0 and CyclinE = 0 and ORC = 1 and Cdc6 = 1 and Pre_RC = 1 and geminin = 0 or pRB = 0 and Myc = 1 and E2F1 = 0 and CyclinE = 1 and ORC = 1 and Cdc6 = 1 and Pre_RC = 1 and geminin = 0 and Cdc25A = 0 or pRB = 0 and Myc = 1 and E2F1 = 0 and CyclinE = 1 and ORC = 1 and Cdc6 = 1 and Pre_RC = 1 and geminin = 0 and Cdc25A = 1 and CyclinA = 0 or pRB = 0 and Myc = 1 and E2F1 = 1 and CyclinE = 0 and ORC = 1 and Cdc6 = 1 and geminin = 0 or pRB = 0 and Myc = 1 and E2F1 = 1 and CyclinE = 1 and ORC = 1 and Cdc6 = 1 and geminin = 0 and Cdc25A = 0 or pRB = 0 and Myc = 1 and E2F1 = 1 and CyclinE = 1 and ORC = 1 and Cdc6 = 1 and geminin = 0 and Cdc25A = 1 and CyclinA = 0 or pRB = 1 and Myc = 0 and E2F1 = 1 and CyclinE = 0 and ORC = 1 and Cdc6 = 1 and Pre_RC = 1 and geminin = 0 or pRB = 1 and Myc = 0 and E2F1 = 1 and CyclinE = 1 and ORC = 1 and Cdc6 = 1 and Pre_RC = 1 and geminin = 0 and Cdc25A = 0 or pRB = 1 and Myc = 0 and E2F1 = 1 and CyclinE = 1 and ORC = 1 and Cdc6 = 1 and Pre_RC = 1 and geminin = 0 and Cdc25A = 1 and CyclinA = 0 or pRB = 1 and Myc = 1 and E2F1 = 0 and CyclinE = 0 and ORC = 1 and Cdc6 = 1 and Pre_RC = 1 and geminin = 0 or pRB = 1 and Myc = 1 and E2F1 = 0 and CyclinE = 1 and ORC = 1 and Cdc6 = 1 and Pre_RC = 1 and geminin = 0 and Cdc25A = 0 or pRB = 1 and Myc = 1 and E2F1 = 0 and CyclinE = 1 and ORC = 1 and Cdc6 = 1 and Pre_RC = 1 and geminin = 0 and Cdc25A = 1 and CyclinA = 0 or pRB = 1 and Myc = 1 and E2F1 = 1 and CyclinE = 0 and ORC = 1 and Cdc6 = 1 and geminin = 0 or pRB = 1 and Myc = 1 and E2F1 = 1 and CyclinE = 1 and ORC = 1 and Cdc6 = 1 and geminin = 0 and Cdc25A = 0 or pRB = 1 and Myc = 1 and E2F1 = 1 and CyclinE = 1 and ORC = 1 and Cdc6 = 1 and geminin = 0 and Cdc25A = 1 and CyclinA = 0; otherwise 0
   inputs: pRB (inhibits), Myc (activates), E2F1 (activates), CyclinE (inhibits), ORC (activates), Cdc6 (activates), Pre_RC (activates), geminin (inhibits), Cdc25A (inhibits), CyclinA (inhibits)
- Pre_RC: level 1 if ORC = 1 and Cdc6 = 1 and Cdt1 = 1 and Replication = 0 or ORC = 1 and Cdc6 = 1 and Cdt1 = 1 and Replication = 1 and f4N_DNA = 0; otherwise 0
   inputs: ORC (activates), Cdc6 (activates), Cdt1 (activates), Replication (inhibits), f4N_DNA (inhibits)
- geminin: level 1 if E2F1 = 1 and pAPC = 0 and Cdh1 = 0 or E2F1 = 1 and pAPC = 1 and Cdc20 = 0 and Cdh1 = 0; otherwise 0
   inputs: E2F1 (activates), pAPC (inhibits), Cdc20 (inhibits), Cdh1 (inhibits)
- CyclinA_mRNA: level 1 if pRB = 0 and E2F1 = 0 and FoxM1 = 1 and CAD = 0 or pRB = 0 and E2F1 = 1 and CAD = 0 or pRB = 1 and FoxM1 = 1 and CAD = 0; otherwise 0
   inputs: pRB (inhibits), E2F1 (activates), FoxM1 (activates), CAD (inhibits)
- Emi1: level 1 if p21 = 0 and CyclinB = 0 or p21 = 0 and CyclinB = 1 and Plk1 = 0 or p21 = 0 and CyclinB = 1 and Plk1 = 1 and Cdk1 = 0 or p21 = 0 and CyclinB = 1 and Plk1 = 1 and Cdk1 = 1 and U_Kinetochores = 0 and A_Kinetochores = 0 or p21 = 1 and pRB = 0 and CyclinB = 0 or p21 = 1 and pRB = 0 and CyclinB = 1 and Plk1 = 0 or p21 = 1 and pRB = 0 and CyclinB = 1 and Plk1 = 1 and Cdk1 = 0 or p21 = 1 and pRB = 0 and CyclinB = 1 and Plk1 = 1 and Cdk1 = 1 and U_Kinetochores = 0 and A_Kinetochores = 0 or p21 = 1 and pRB = 1 and E2F1 = 1 and CyclinB = 0 or p21 = 1 and pRB = 1 and E2F1 = 1 and CyclinB = 1 and Plk1 = 0 or p21 = 1 and pRB = 1 and E2F1 = 1 and CyclinB = 1 and Plk1 = 1 and Cdk1 = 0 or p21 = 1 and pRB = 1 and E2F1 = 1 and CyclinB = 1 and Plk1 = 1 and Cdk1 = 1 and U_Kinetochores = 0 and A_Kinetochores = 0; otherwise 0
   inputs: p21 (inhibits), pRB (inhibits), E2F1 (activates), CyclinB (inhibits), Plk1 (inhibits), Cdk1 (inhibits), U_Kinetochores (inhibits), A_Kinetochores (inhibits)